Ortholog: (2S)-[(R)-hydroxy(phenyl)methyl]-succinyl-CoA dehydrogenase BbsD subunit
KEGG ortholog K07548
Symbol: bbsD
EC: 1.1.1.429

## Reactions catalysed
- (2S)-[(R)-Hydroxy(phenyl)methyl]succinyl-CoA + NAD+ <=> (S)-2-Benzoylsuccinyl-CoA + NADH + H+ (R05575)

## Pathways
- Toluene degradation (map00623)
- Metabolic pathways (map01100)
- Microbial metabolism in diverse environments (map01120)
- Degradation of aromatic compounds (map01220)

## Modules
- Toluene degradation, anaerobic, toluene => benzoyl-CoA (M00418)

## Functional classification
- Enzymes > 1. Oxidoreductases > 1.1  Acting on the CH-OH group of donors > 1.1.1  With NAD+ or NADP+ as acceptor > 1.1.1.429  (2S)-[(R)-hydroxy(phenyl)methyl]succinyl-CoA dehydrogenase

## References
- Leuthner B and Heider J. Anaerobic toluene catabolism of Thauera aromatica: the bbs operon codes for enzymes of beta oxidation of the intermediate benzylsuccinate. J Bacteriol 182:272-7 (2000) doi:10.1128/JB.182.2.272-277.2000
- von Horsten S et al. Inactive pseudoenzyme subunits in heterotetrameric BbsCD, a novel short-chain alcohol dehydrogenase involved in anaerobic toluene degradation. FEBS J 289:1023-1042 (2022) doi:10.1111/febs.16216
